# Galactosylceramide
KEGG glycan G11121
Also called: Galactocerebroside; GalCer; (Gal)1 (Cer)1

Properties:
  Mass: 162.1 (Cer)
  Composition: (Gal)1 (Cer)1

Networks:
  Sphingolipid degradation (nt06014)
  Lysosome (nt06551)

Classification:
  Lipids > SP  Sphingolipids > SP05 Neutral glycosphingolipids > SP0501 Simple Glc series

Comment:
  Same as: C02686

Cross-references:
  CCSD:
  GlyTouCan: G65889KE
  LIPIDMAPS: LMSP0501AC00
  GlycoEpitope: EP0068 EP0074

References:
  Ideo H et al. Galectin-4 binds to sulfated glycosphingolipids and carcinoembryonic antigen in patches on the cell surface of human colon adenocarcinoma cells. J Biol Chem 280:4730-7 (2005) PMID:15546874
